MNXR114624: D-sedoheptulose-7-phosphate phosphate-lyase (cyclizing; 2-epi-valiolone-forming)

Reaction: 2-epi-valiolone (MNXM162798) + phosphate (MNXM9) = D-sedoheptulose 7-phosphate (MNXM733314)
Mass and charge balanced.
Compounds:
- 2-epi-valiolone (MNXM162798; chebi:131717), C7H12O6, charge 0, SMILES O=C1C[C@](O)(CO)[C@@H](O)[C@H](O)[C@@H]1O
- phosphate (MNXM9; chebi:43474), HO4P, charge -2, SMILES [H]OP(=O)([O-])[O-]
- D-sedoheptulose 7-phosphate (MNXM733314; chebi:57483), C7H13O10P, charge -2, SMILES O=C(CO)[C@@H](O)[C@H](O)[C@H](O)[C@H](O)COP(=O)([O-])[O-]
EC numbers: 4.2.3.155 (2-epi-valiolone synthase)

The same reaction in each source database:
- KEGG R11327 (D-sedoheptulose-7-phosphate phosphate-lyase (cyclizing; 2-epi-valiolone-forming)): Sedoheptulose 7-phosphate <=> 2-epi-Valiolone + Orthophosphate
- MetaCyc RXN-17373: D-sedoheptulose 7-phosphate => 2-epi-valiolone + phosphate
- Rhea 49564: D-sedoheptulose 7-phosphate = 2-epi-valiolone + phosphate
- ModelSEED rxn42096: Sedoheptulose7-phosphate = Phosphate + (2S,3S,4S,5S)-2,3,4,5-tetrahydroxy-5-(hydroxymethyl)cyclohexan-1-one
